Regulated entity: SMAD4
Type: protein
Organism: Homo sapiens
Identifier: Q13485
Protein name: SMAD family member 4

Curated causal relations that act on it:
AMOT/MPP5/INADL/LIN7C (complex: MPP5, PATJ, LIN7C) up-regulates SMAD4 by binding.
  Evidence (PMID 9748228; Homo sapiens): Bmp7 stimulated phosphorylation of endogenous smad1 and 5, formation of complexes with smad4 and induced the promoter for the homeobox gene, tlx2

JUN (Transcription factor Jun) up-regulates the activity of SMAD4 by binding.
  Evidence (PMID 9312063; Canis lupus familiaris): Our analysis of the regulation of dpc4 transcriptional activity by c-jun was consistent with the possibility that c-jun and dpc4 could interact and produce trans-activation of the 3tp-lux reporter.

NUP214 (Nuclear pore complex protein Nup214) up-regulates SMAD4 by binding; target in SMAD3/SMAD4.
  Evidence (PMID 12917407; Homo sapiens): We demonstrate that smad3 and smad4 are capable of interaction with the nucleoporin can/nup214, and this interaction is required for nuclear import

SMAD1 (SMAD family member 1) up-regulates SMAD4 by binding; acting in SMAD1/4.
  Evidence (PMID 21454478; Homo sapiens): Upon ligand binding, the specific heteromeric transmembrane serine/threonine kinase receptor complexes undergo phosphorylation/activation and subsequently phosphorylate the two ser residues in the c-terminal sxs motif of specific r-smads, smad1/5/8 for bmp pathway and smad2/3 for tgf-_/activin signaling. The activated r-smads then associate with co-smad, smad4. The heteromeric complexes translocate into the nucleus, where they bind to dna directly or indirectly to regulate the transcription of specific genes.

SMAD1/5/8 (protein family: SMAD9, SMAD1, SMAD5) up-regulates SMAD4 by binding; acting in SMAD1/4.
  Evidence (PMID 21454478; Homo sapiens; inferred from 70% family members): Upon ligand binding, the specific heteromeric transmembrane serine/threonine kinase receptor complexes undergo phosphorylation/activation and subsequently phosphorylate the two ser residues in the c-terminal sxs motif of specific r-smads, smad1/5/8 for bmp pathway and smad2/3 for tgf-_/activin signaling. The activated r-smads then associate with co-smad, smad4. The heteromeric complexes translocate into the nucleus, where they bind to dna directly or indirectly to regulate the transcription of specific genes.

SMAD2 (SMAD family member 2) up-regulates the activity of SMAD4 by binding; regulator modified by phosphorylation:Ser465;Ser467.
  Evidence (PMID 11274206; Homo sapiens): the receptor-regulated Smad, such as Smad2, forms a heterocomplex with the co-mediator Smad, Smad4

SMAD3 (SMAD family member 3) up-regulates the activity of SMAD4 by binding.
  Evidence (PMID 9843571; Homo sapiens): TGF-² treatment initiates a kinase cascade that results in the phosphorylation of Smad3, followed by its heteromerization with Smad4 and subsequent translocation into the nucleus.

USP9X (Ubiquitin carboxyl-terminal hydrolase 9X) up-regulates SMAD4 by deubiquitination at Lys519 (DYPRQSIkETPCWIE).
  Evidence (PMID 20016939; Mus musculus, C2C12 cell): Smad4 is monoubiquitinated in lysine 519 in vivo, a modification that inhibits smad4 by impeding association with phospho-smad2. Fam reverts this negative modification, re-empowering smad4 function;control of smad4 is a good way to regulate bone formation. Fam and ectodermin/tif1gamma (ecto) were reported to respectively regulate the de-ubiquitination and ubiquitination of smad4.
  Evidence (PMID 22298955; Homo sapiens): Smad4 is monoubiquitinated in lysine 519 in vivo, a modification that inhibits smad4 by impeding association with phospho-smad2. Fam reverts this negative modification, re-empowering smad4 function;control of smad4 is a good way to regulate bone formation. Fam and ectodermin/tif1gamma (ecto) were reported to respectively regulate the de-ubiquitination and ubiquitination of smad4.
  Evidence (PMID 19135894; Homo sapiens): Smad4 is monoubiquitinated in lysine 519 in vivo, a modification that inhibits smad4 by impeding association with phospho-smad2. Fam reverts this negative modification, re-empowering smad4 function;control of smad4 is a good way to regulate bone formation. Fam and ectodermin/tif1gamma (ecto) were reported to respectively regulate the de-ubiquitination and ubiquitination of smad4.

ERK1/2 (protein family: MAPK3, MAPK1) up-regulates SMAD4 by phosphorylation at Thr277 (GSRTAPYtPNLPHHQ).
  Evidence (PMID 12801888; Homo sapiens): Our results suggest that map kinase can phosphorylate thr276 of smad4 and that phosphorylation can lead to enhanced tgf-beta-induced nuclear accumulation and, as a consequence, enhanced transcriptional activity of smad4.

Gbeta (protein family: GNB5, GNB3, GNB1, GNB2, GNB4) up-regulates SMAD4 by phosphorylation.
  Evidence (PMID 12801888; Homo sapiens; inferred from 70% family members): Our results suggest that map kinase can phosphorylate thr276 of smad4 and that phosphorylation can lead to enhanced tgf-beta-induced nuclear accumulation and, as a consequence, enhanced transcriptional activity of smad4.

MAPK1 (Mitogen-activated protein kinase 1) up-regulates SMAD4 by phosphorylation at Thr277 (GSRTAPYtPNLPHHQ).
  Evidence (PMID 12801888; Homo sapiens): Phosphorylation of thr276 is shown to be important for tgf-?-Induced nuclear accumulation and, as a consequence, transcriptional activity of smad4. these results suggest that smad4 can be phosphorylated by erk2 at thr276.

MAPK3 (Mitogen-activated protein kinase 3) up-regulates SMAD4 by phosphorylation at Thr277 (GSRTAPYtPNLPHHQ).
  Evidence (PMID 12801888; Homo sapiens): Our results suggest that map kinase can phosphorylate thr276 of smad4 and that phosphorylation can lead to enhanced tgf-beta-induced nuclear accumulation and, as a consequence, enhanced transcriptional activity of smad4.

SMAD1 (SMAD family member 1) up-regulates SMAD4 by phosphorylation; acting in SMAD1/4.
  Evidence (PMID 20957627; Homo sapiens): Whereas alk5 signalling is mediated by phosphorylation of smad2 and smad3 proteins, alk1 signalling is mediated by smad1, smad5, and smad8. Activated smads form a complex with the common(co-Smad; Smad4 in mammals) and shuttle into the nucleus.

SMAD5 (SMAD family member 5) up-regulates SMAD4 by phosphorylation.
  Evidence (PMID 20957627; Homo sapiens): Whereas alk5 signalling is mediated by phosphorylation of smad2 and smad3 proteins, alk1 signalling is mediated by smad1, smad5, and smad8. Activated smads form a complex with the common smad (co-smad; smad4 in mammals) and shuttle into the nucleus.

SMAD9 (SMAD family member 9) up-regulates SMAD4 by phosphorylation.
  Evidence (PMID 20957627; Homo sapiens): Whereas alk5 signalling is mediated by phosphorylation of smad2 and smad3 proteins, alk1 signalling is mediated by smad1, smad5, and smad8. Activated smads form a complex with the common smad (co-smad; smad4 in mammals) and shuttle into the nucleus.

PIAS1 (E3 SUMO-protein ligase PIAS1) up-regulates SMAD4 by sumoylation.
  Evidence (PMID 15028714; Homo sapiens): These data demonstrate that pias1 protein positively modulates tgf-beta responses as a sumo e3 ligase for smad4

UBE2I (SUMO-conjugating enzyme UBC9) up-regulates SMAD4 by sumoylation at Lys113 (KNELKHVkYCQYAFD), Lys159 (APSSMMVkDEYVHDF).
  Evidence (PMID 12621041; Homo sapiens): The mh1 domain of smad4 was shown to associate physically with ubc9, the ubiquitin carrier protein (e2) conjugating enzyme in sumoylation. In cultured cells, smad4 is modified by sumo-1 at the endogenous level. The sumoylation sites were identified as two evolutionarily conserved lysine residues, lys-113 and lys-159, in the mh1 domain. We found that the mutations at lys-113 and lys-159 did not alter the ability of smad4 to form a complex with smad2 and fast on the mix.2 promoter. Importantly, sumo-1 overexpression enhanced tgf-beta-induced transcriptional responses. These findings identify sumoylation as a unique mechanism to modulate smad4-dependent cellular responses

FBXW11 (F-box/WD repeat-containing protein 11) up-regulates SMAD4 by ubiquitination.
  Evidence (PMID 14988407; Homo sapiens): We have identified scf(beta-trcp1), a ubiquitin (e3) ligase, as a critical determinant for the protein degradation of smad4 protein.

PIAS4 (E3 SUMO-protein ligase PIAS4) down-regulates SMAD4 by binding; target in SMAD3/SMAD4.
  Evidence (PMID 12904571; Homo sapiens): Piasy binds most strongly with smad3 and also associates with other receptor-regulated smads and smad4. smad3, smad4, and piasy can form a ternary complex. Piasy does not inhibit smad complex binding to dna, but it represses smad transcriptional activity.

SKI (Ski oncogene) down-regulates the activity of SMAD4 by binding.
  Evidence (PMID 12793438; Homo sapiens, melanoma cell): The ski and snon protein family associate with and repress the activity of smad2, smad3, and smad4, three members of the tgf-fl signaling pathway

SKIL (Ski-like protein) down-regulates the activity of SMAD4 by binding.
  Evidence (PMID 12793438; Homo sapiens): The ski and snon protein family associate with and repress the activity of smad2, smad3, and smad4, three members of the tgf-fl signaling pathway
  Evidence (PMID 10531062; Homo sapiens): Thus, SnoN can interact with Smad4 and Smad2 and inhibit their abilities to activate transcription.

SMAD6 (SMAD family member 6) down-regulates the activity of SMAD4 by binding.
  Evidence (PMID 22298955; Homo sapiens; Create a non-functional complex with smad4 and competes with R-smad.): On the other hand, Smad6 competes with R-Smad and forms a non-functional complex with Smad4, which will inhibit BMP signaling in bone formation. Smad6 is involved in a negative feedback loop regulating BMP signaling and is required to limit BMP signaling during endochondral bone formation.

SNIP1 (Smad nuclear-interacting protein 1) down-regulates SMAD4 by binding; target in CBP/p300.
  Evidence (PMID 10887155; Homo sapiens): In this study, we characterize a novel nuclear protein, termed snip1 its principal mechanism of action appears to be through transcription by binding to cbp/p300 and interfering with the ability of these coactivators to interact with smad4

GSK3B (Glycogen synthase kinase-3 beta) destabilizes SMAD4 by phosphorylation at Thr273 (TTWTGSRtAPYTPNL), Thr269 (HNSTTTWtGSRTAPY), Thr265 (ATYHHNStTTWTGSR).
  Evidence (PMID 25373906; Mus musculus, NIH-3T3 cell): In the presence of FGF, Wnt potentiates TGF-β signaling by preventing Smad4 GSK3 phosphorylations that inhibit a transcriptional activation domain located in the linker region.

PLK1 (Serine/threonine-protein kinase PLK1) destabilizes SMAD4 by phosphorylation at Thr197 (ASTETYStPALLAPS).
  Evidence (PMID 35437307; Homo sapiens, HEK-293T cell): We observed that PLK1 could significantly promote the ubiquitination and degradation of Smad4 wild type, Smad4 S171A, Smad4 S187A, Smad4 S191A, respectively, but PLK1-induced the ubiquitination and degradation of Smad4 T197A were obviously inhibited (Fig. 1M).

STK11 (Serine/threonine-protein kinase STK11) down-regulates the activity of SMAD4 by phosphorylation at Thr77 (KCVTIQRtLDGRLQV).
  Evidence (PMID 20974850; Homo sapiens): LKB1 inhibits the DNA binding and the transcriptional activity of Smad4. We further demonstrate that LKB1 is capable of phosphorylating Smad4 on Thr 77 of its DNA-binding domain.

STUB1 (E3 ubiquitin-protein ligase CHIP) destabilizes SMAD4 by polyubiquitination.
  Evidence (PMID 14701756; Homo sapiens, HEK-293 cell): We demonstrate that the coexpression of Smad1 and Smad4 with the CHIP protein results in the degradation of the Smad proteins through a ubiquitin-mediated process.

hsa-miR-183-5p (microRNA) represses the expression of SMAD4 by post transcriptional regulation.
  Evidence (PMID 23538390; Homo sapiens, PC-3 cell): This is the first report to show that the oncogenic miR-183 activates the Wnt/b-catenin pathway by directly inhibiting tumour suppressors Dkk-3 and SMAD4 in PC.  indicating that Dkk-3 and SMAD4 are direct targets of miR-183.

VPS39 (Vam6/Vps39-like protein) down-regulates the activity of SMAD4 by relocalization.
  Evidence (PMID 12941698; Chlorocebus aethiops): The data demonstrating binding of TLP to TGF-β and activin type II receptors and selective inhibition of Smad3/Smad4 complex formation by deregulated TLP suggest that TLP is involved in localizing these receptors and Smad4 to specific intracellular compartments, where it regulates formation of Smad3/Smad4 but not Smad2/Smad4 complexes.

XPO1 (Exportin-1) down-regulates SMAD4 by relocalization.
  Evidence (PMID 11074002; Homo sapiens): We demonstrate that inhibition of crm1-mediated nuclear export by treatment of cells with leptomycin b results in endogenous smad4 accumulating very rapidly in the nucleus.

BTRC (F-box/WD repeat-containing protein 1A) down-regulates SMAD4 by ubiquitination.
  Evidence (PMID 14988407; Homo sapiens): Here we show that beta-trcp1, a f-box protein in the scf e3 ligase complex, interacts with smad4 and induces the degradation of smad4

COPS5 (COP9 signalosome complex subunit 5) down-regulates SMAD4 by ubiquitination.
  Evidence (PMID 11818334; Homo sapiens): We report a novel mechanism of smad4 degradation. Jab1 interacts directly with smad4 and induces its ubiquitylation for degradation

SKP2 (S-phase kinase-associated protein 2) down-regulates SMAD4 by ubiquitination.
  Evidence (PMID 15314162; Homo sapiens): We found that skp2, the f-box component of scfskp2, physically interacted with smad4 at the physiological levels. Several cancer-derived unstable mutants exhibited significantly increased binding to skp2, which led to their increased ubiquitination and accelerated proteolysis. These results suggest an important role for the scfskp2 complex in switching cancer mutants of smad4 to undergo polyubiquitination-dependent degradation.

SMURF (protein family: SMURF2, SMURF1) down-regulates the activity of SMAD4 by ubiquitination.
  Evidence (PMID 15817471; Homo sapiens, HEK-293T cell; In the presence of smad6 or smad7 acting as adaptors): Smurfs, which otherwise cannot directly bind to smad4, mediated poly-ubiquitination of smad4 in the presence of smad6 or smad7. Smad signaling is negatively regulated by inhibitory (i) smads and ubiquitin-mediated processes.

SMURF1 (E3 ubiquitin-protein ligase SMURF1) down-regulates the activity of SMAD4 by ubiquitination.
  Evidence (PMID 15817471; Homo sapiens, HEK-293T cell; In the presence of smad6 or smad7 acting as adaptors): Smurfs, which otherwise cannot directly bind to smad4, mediated poly-ubiquitination of smad4 in the presence of smad6 or smad7. Smad signaling is negatively regulated by inhibitory (i) smads and ubiquitin-mediated processes.